Phosphoinositide-3-kinase-Akt-mTOR pathway
The Phosphoinositide-3-Kinase-Akt-mTOR Pathway as a Therapeutic Target in Breast Cancer. Josh Lauring, et al. J Natl Compr Canc Netw. ;11(6):670-678. PMC4086482, F1

The phosphoinositide-3-kinase-Akt-mTOR pathway. Green arrows indicate activation or positive regulation, red bars indicate inhibition. Red lightning bolts indicate genes frequently mutated in human breast cancers. Blue rectangles depict drugs either approved or being evaluated in clinical trials for breast cancer, and the targets they inhibit (black bars). For simplicity, other targets of Akt are not shown. P, phosphorylation; RTK, receptor tyrosine kinase.

Possible Homo sapiens genes, matched automatically to the figure's text: PDK1, PTEN, MTOR, TSC1, TSC2, RHEB, EIF4E
